MNXR116609: reaction in the MetaNetX namespace

Reaction: a 1-phosphatidyl-1D-myo-inositol 4-phosphate + H2O = phosphatidylinositol 40:3(1-) + phosphate
Mass and charge balanced.
Compounds:
- a 1-phosphatidyl-1D-myo-inositol 4-phosphate (MNXM727358; metacycM:CPD-1108), C11H15O16P2*2, charge -3, SMILES [*]C(=O)OC[C@H](COP(=O)([O-])O[C@H]1[C@H](O)[C@@H](O)[C@H](OP(=O)([O-])[O-])[C@@H](O)[C@H]1O)OC([*])=O
- H2O (WATER; mnx:WATER), H2O, charge 0, SMILES [H]O[H]
- phosphatidylinositol 40:3(1-) (MNXM730327; chebi:132692), C11H16O13P*2, charge -1, SMILES [*]C(=O)OC[C@H](COP(=O)([O-])O[C@@H]1[C@H](O)[C@H](O)[C@@H](O)[C@H](O)[C@H]1O)OC([*])=O
- phosphate (MNXM9; chebi:43474), HO4P, charge -2, SMILES [H]OP(=O)([O-])[O-]
EC numbers: 3.1.3

The same reaction in each source database:
- MetaCyc RXN-10961: a 1-phosphatidyl-1D-myo-inositol 4-phosphate + H2O => a 1-phosphatidyl-1D-myo-inositol + phosphate
